TMTC4: innate immunity interactions
Curated in InnateDB. Organism: Homo sapiens.

TMTC4 interacts with ELAVL1 (physical association; TMTC4 rna). anti bait coimmunoprecipitation, epithelial cell, cervical cancer cell line, PMID 19322201